Serine Biosynthesis (SEED subsystem)

A scenario is the conversion of a defined substrate into a defined product. Each reaction list is pooled over the scenarios named above it and their alternative paths, so a single conversion may use only some of its reactions.

Scenarios: Glycerate3P to Serine; Glycine to Serine
  H2O + phosphoserine => Phosphate + L-Serine (EC 3.1.3.3)
  H2O + Glycine + 5-10-Methylenetetrahydrofolate <=> L-Serine + Tetrahydrofolate (EC 2.1.2.1)
  NAD + 3-Phosphoglycerate <=> NADH + H+ + 3-Phosphonooxypyruvate (EC 1.1.1.95)
  2-Oxoglutarate + phosphoserine <=> L-Glutamate + 3-Phosphonooxypyruvate (EC 2.6.1.52)